EC 1.14.99.58: heme oxygenase (biliverdin-IX-beta and delta-forming) (BRENDA)
Reaction: + 3 reduced acceptor + 3 O2 = + + + 3 acceptor + 3 H2O
Synonyms: biliverdin IXbeta/delta-selective heme oxygenase, BphO, heme-PigA heme oxygenase, heme-PigA(HO), HemO, PigA
MetaCyc pathways: heme degradation III
BRENDA pathways: heme metabolism
KEGG pathways: Biosynthesis of secondary metabolites; Porphyrin metabolism

Wegele, R.; Tasler, R.; Zeng, Y.; Rivera, M.; Frankenberg-Dinkel, N. The heme oxygenase(s)-phytochrome system of Pseudomonas aeruginosa (2004), J. Biol. Chem., 279, 45791-45802.
Organisms: Pseudomonas aeruginosa
Reaction and mechanism: protoheme + 3 [reduced NADPH-hemoprotein reductase] + 3 O2 = biliverdin + Fe2+ + CO + 3 [oxidized NADPH-hemoprotein reductase] + 3 H2O (rate-limiting step of reaction is release of product, involvement of phytochrome BphP in product release)
Substrates and products: heme + electron donor + O2 -> biliverdin IXalpha + Fe2+ + CO + oxidized eletron donor + H2O (prefers ferredoxin or ascorbate as electron donor)
Subunits: x * 23000, SDS-PAGE, recombinant enzyme, x * 21450, deduced from gene sequence
Molecular weight: 21450 Da (x * 23000, SDS-PAGE, recombinant enzyme, x * 21450, deduced from gene sequence); 23000 Da (x * 23000, SDS-PAGE, recombinant enzyme, x * 21450, deduced from gene sequence)
Purification: recombinant enzyme, pure enzyme solution has a bright green colour
Names used: BphO

Caignan, G.A.; Deshmukh, R.; Wilks, A.; Zeng, Y.; Huang, H.W.; Moenne-Loccoz, P.; Bunce, R.A.; Eastman, M.A.; Rivera, M. Oxidation of heme to beta- and delta-biliverdin by Pseudomonas aeruginosa heme oxygenase as a consequence of an unusual seating of the heme (2002), J. Am. Chem. Soc., 124, 14879-14892.
Organisms: Pseudomonas aeruginosa
Substrates and products: heme + electron donor + O2 -> alpha-biliverdin + beta-biliverdin + delta-biliverdin + Fe2+ + CO + oxidized eletron donor + H2O (product: wild-type, mutant N19K, mutant F117Y, 30% beta- and 70% delta-isomer, N19K/F117Y double mutant, 55% alpha-, 10% beta-, 35% delta-isoform)
Variants: F117Y (no change in regioselectivity); N19K (no change in regioselectivity); N19K/F117Y (change in regioselectivity, producing alpha-biliverdin and less beta- and delta-biliverdin, enzyme exists as a mixture of molecules exhibiting 2 distinct heme seatings, one seating is identical to wild-type, the other is similar to that typical of alpha-hydroxylating heme oxigenases)

Bhakta, M.N.; Wilks, A. The mechanism of heme transfer from the cytoplasmic heme binding protein PhuS to the delta-regioselective heme oxygenase of Pseudomonas aeruginosa (2006), Biochemistry, 45, 11642-11649.
Organisms: Pseudomonas aeruginosa
Post-translational modification: heme transfer to the enzyme is independent of heme affinity and is mediated via a specific protein-protein interaction. A spin transition is involved during the transfer process with spin-state crossover occuring in the heme binding protein PhuS prior to the heme transfer step or alternatively occuring within the enzyme. Activation energies at pH 7.5 for the heme transfer from PhuS to enzyme are about 12-14 kcal per mol
Variants: G125V (single-phase kinetics of transfer of heme from heme-binding protein PhuS); N19K/F117Y (destabilization of heme within the protein, transfer of heme from heme binding protein PhuS is not affected and shows biphasic kinetics); N19K/F117Y/K132A (destabilization of heme within the protein, transfer of heme from heme binding protein PhuS is not affected and shows biphasic kinetics); N19K/F117Y/K34N (destabilization of heme within the protein, transfer of heme from heme binding protein PhuS is not affected and shows biphasic kinetics)

Rodríguez, J.C.; Wilks, A.; Rivera, M. Backbone NMR assignments and H/D exchange studies on the ferric azide- and cyanide-inhibited forms of Pseudomonas aeruginosa heme oxygenase (2006), Biochemistry, 45, 4578-4592.
Organisms: Pseudomonas aeruginosa
Crystal structure: NMR-spectroscopy studies of paramagnetic cyanide-inhibited and azide-inhibited enzyme forms. The protein in the azide-inhibited complex is significantly less prone to H/D exchange than the cyanide-inhibited form. Unpaired spin delocalization from the heme iron into the G15-N atom via formation of a hydrogen bond between the coordinated azide nitrogen and the G125 N-H

Rodríguez, J.C.; Zeng, Y.; Wilks, A.; Rivera, M. The hydrogen-bonding network in heme oxygenase also functions as a modulator of enzyme dynamics: chaotic motions upon disrupting the H-bond network in heme oxygenase from Pseudomonas aeruginosa (2007), J. Am. Chem. Soc., 129, 11730-11742.
Organisms: Pseudomonas aeruginosa
Variants: R80L (mutant exhibits allmost global conformational disorder related to significantly lower efficiency to hydroxylate heme in the presence of H2O2)
Crystal structure: Carr-Purcell-Meiboom-Gill NMR study on ferric enzyme state inhibited by cyanide and azide, and its ferrous state inhibited by carbon monoxide. The nature of the coordinated distal ligand affects the conformational freedom of the polypeptide in regions of the enzyme far removed from the heme iron and distal ligand. In addition to proton delivery to the nascent FeIII-OO- intermediate during catalysis, the hydrogen-bonding network serves to propagate the electronic state in each of the distinct steps of the catalytic cycle to key but remote sections of the polypeptide and to modulate the conformational freedom of the enzyme

Furci, L.M.; Lopes, P.; Eakanunkul, S.; Zhong, S.; MacKerell, A.D.; Wilks, A. Inhibition of the bacterial heme oxygenases from Pseudomonas aeruginosa and Neisseria meningitidis: novel antimicrobial targets (2007), J. Med. Chem., 50, 3804-3813.
Organisms: Pseudomonas aeruginosa
Metals and ions: Fe2+ essential requirement
Inhibitors (-): (2E)-2-[4-(dimethylamino)benzylidene]hydrazinecarboximidamide binding affinity 0.030 mM; (2E)-2-[[4-(dimethylamino)phenyl]methylidene]hydrazinecarboximidamide binding affinity is 0.030 mM, complete inhibition; (2Z)-4-[(4-anilinophenyl)amino]-4-oxobut-2-enoic acid binding affinity 0.0201 mM, above 0.25 mM significant decrease in growth of strain on heme as sole source of iron; (2Z)-N'-[(1Z)-pyridin-3-ylmethylene]-2-(pyridin-3-ylmethylene)hydrazinecarboximidohydrazide binding affinity 0.0159 mM; (2Z)-N'-[(1Z)-pyridin-3-ylmethylidene]-2-(pyridin-3-ylmethylidene)hydrazinecarboximidohydrazide binding affinity is 0.0159 mM, complete inhibition; 1-(2,4-dinitrophenyl)methanamine binding affinity 0.187 mM; 2-(4-chlorophenyl)-N'-[(1E)-1H-indol-3-ylmethylidene]acetohydrazide binding affinity is 0.0158 mM, complete inhibition; 2-(4-chlorophenyl)-N'-[(1Z)-1H-inden-3-ylmethylene]acetohydrazide binding affinity 0.0158 mM, above 0.25 mM significant decrease in growth of strain on heme as sole source of iron; 4-oxo-4-[[4-(phenylamino)phenyl]amino]butanoic acid binding affinity is 0.0201 mM, complete inhibition; 4-[(2-hydroxyphenyl)amino]naphthalene-1,2-dione binding affinity is 0.0728 mM, partial inhibition; N'-(pyridin-4-ylcarbonyl)pyridine-4-carbohydrazide binding affinity is 0.0447 mM, partial inhibition; N-(4-imidazo[1,2-a]pyridin-2-ylphenyl)-2-nitrobenzamide binding affinity is 0.0061 mM, complete inhibition; N-(4-imidazo[1,2-a]pyridin-2-ylphenyl)-3-nitrobenzamide binding affinity 0.0061 mM
Application: drug development the enzyme is a potential therapeutic target for antimicrobial drug development, computer-aided drug design and screening, overview

Barkovits, K.; Harms, A.; Benkartek, C.; Smart, J.L.; Frankenberg-Dinkel, N. Expression of the phytochrome operon in Pseudomonas aeruginosa is dependent on the alternative sigma factor RpoS (2008), FEMS Microbiol. Lett., 80, 160-168.
Organisms: Pseudomonas aeruginosa
Protein: gene bphO
Natural substrates and products: BphO, a heme oxygenase, produces the linear tetrapyrrole chromophore biliverdin IXa, potential protective role of the BphO reaction product biliverdin, overview
Activators (+): dependence of bphOP expression on RpoS
Variants: chromosomal knock-out gene bphO mutants shows identical growth behavior as the wild type under various conditions, the bphO mutant and the double mutant strain DELTAbphO show increased levels of pyocyanin, as well as decreased heat tolerance in the stationary phase, phenotypes, overview
Thermal stability: 53 °C (thermal tolerance of mutant strains, while a 10 min heat shock is already lethal to bphO and bphOP mutants, the wild-type strain still has a survival rate of 45%, overview)
Cloning: gene bphOP, DNA and amino acid sequence, including promoter, determination and analysis, expression analysis, dependence of bphOP expression on RpoS
Names used: BphO

Gisk, B.; Wiethaus, J.; Aras, M.; Frankenberg-Dinkel, N. Variable composition of heme oxygenases with different regiospecificities in Pseudomonas species (2012), Arch. Microbiol., 194, 597-606.
Organisms: Pseudomonas aeruginosa, Pseudomonas aeruginosa KT 2240, Pseudomonas fluorescens, Pseudomonas fluorescens Pf-5, Pseudomonas mendocina, Pseudomonas mendocina YMP, Pseudomonas putida, Pseudomonas putida KT 2240, Pseudomonas syringae pv. tomato, Pseudomonas syringae pv. tomato DC3000
Protein: pigA (O69002), hemO (Q88P48), bphO (Q9HWR4) (pigA (O69002): PigA; gene pigA; hemO (Q88P48): gene hemO; two genes pigA encoding PigA homologues; bphO (Q9HWR4): BphO; gene bphO) [Pseudomonas aeruginosa]; hemO (Q88P48) (gene hemO; two genes pigA encoding PigA homologues) [Pseudomonas aeruginosa KT 2240]; bphO (Q4K657), hemO (Q4K7S1) (bphO (Q4K657): BphO; gene bphO; hemO (Q4K7S1): PigA; gene pigA) [Pseudomonas fluorescens, Pseudomonas fluorescens Pf-5]; A4Y0Y8 (A4Y0Y8: PigA; gene pigA) [Pseudomonas mendocina, Pseudomonas mendocina YMP]; PP_2582 (Q88JR7) (two genes pigA encoding PigA homologues) [Pseudomonas putida, Pseudomonas putida KT 2240]; bphO (Q885D4), PSPTO_1283 (Q887K9) (bphO (Q885D4): BphO; pv. tomato, gene bphO; PSPTO_1283 (Q887K9): PigA; pv. tomato, gene pigA) [Pseudomonas syringae pv. tomato, Pseudomonas syringae pv. tomato DC3000]
Natural substrates and products: heme + 3 AH2 + 3 O2 -> biliverdin + Fe2+ + CO + 3 A + 3 H2O [Pseudomonas syringae pv. tomato, Pseudomonas aeruginosa, Pseudomonas fluorescens, Pseudomonas mendocina, Pseudomonas putida, Pseudomonas fluorescens Pf-5, Pseudomonas syringae pv. tomato DC3000, Pseudomonas aeruginosa KT 2240, Pseudomonas putida KT 2240, Pseudomonas mendocina YMP]; heme + 3 AH2 + 3 O2 -> biliverdin + Fe2+ + CO + 3 A + 3 H2O (natural electron donor for PigA from Pseudomonas aeruginosa PAO1 is ferredoxin-NADP+-oxidoreductase) [Pseudomonas aeruginosa]; the organism contains only one enzyme type: PigA. PigA produces the biliverdin isomer IXalpha [Pseudomonas aeruginosa, Pseudomonas putida, Pseudomonas aeruginosa KT 2240, Pseudomonas putida KT 2240]; the organism contains two heme oxygenases with different regiospecificities: BphO and PigA. While BphO cleaves heme to exclusively yield biliverdin IXalpha, PigA produces the biliverdin isomers IXbeta and IXdelta [Pseudomonas syringae pv. tomato, Pseudomonas fluorescens, Pseudomonas mendocina, Pseudomonas fluorescens Pf-5, Pseudomonas syringae pv. tomato DC3000, Pseudomonas mendocina YMP]
Substrates and products: heme + 3 AH2 + 3 O2 -> biliverdin + Fe2+ + CO + 3 A + 3 H2O (with NADPH, ascorbate, FNR and ferredoxin as exogenous reductant system, spectroscopic determination) [Pseudomonas syringae pv. tomato, Pseudomonas aeruginosa, Pseudomonas fluorescens, Pseudomonas mendocina, Pseudomonas putida, Pseudomonas fluorescens Pf-5, Pseudomonas syringae pv. tomato DC3000, Pseudomonas aeruginosa KT 2240, Pseudomonas putida KT 2240, Pseudomonas mendocina YMP]; heme + 3 AH2 + 3 O2 -> biliverdin + Fe2+ + CO + 3 A + 3 H2O (with NADPH, ferredoxin from spinach, and spinach ferredoxin-NADP+-oxidoreductase) [Pseudomonas aeruginosa]; the organism contains two heme oxygenases with different regiospecificities: BphO and PigA. While BphO cleaves heme to exclusively yield biliverdin IXalpha, PigA produces the biliverdin isomers IXbeta and IXdelta [Pseudomonas aeruginosa]
Cofactors: ferredoxin-NADP+-oxidoreductase [Pseudomonas syringae pv. tomato, Pseudomonas aeruginosa, Pseudomonas fluorescens, Pseudomonas mendocina, Pseudomonas putida]; with PigA, there is no difference in product formation whether ferredoxin-NADP+-oxidoreductase or ferredoxin, FNR and ascorbate are used as electron donor [Pseudomonas aeruginosa]
KM: Michaelis-Menten kinetics for PigA, overview [Pseudomonas aeruginosa, Pseudomonas fluorescens, Pseudomonas putida]; 0.0242 mM for heme (PigA, pH and temperature not specified in the publication) [Pseudomonas fluorescens]; 0.0269 mM for heme (pH and temperature not specified in the publication) [Pseudomonas aeruginosa, Pseudomonas putida]
pH optimum: 6 (PigA) [Pseudomonas fluorescens]; 6.75 (PigA) [Pseudomonas aeruginosa, Pseudomonas putida]
pH range: 6-9 (high activity of PigA within this range) [Pseudomonas aeruginosa, Pseudomonas fluorescens, Pseudomonas mendocina, Pseudomonas syringae pv. tomato, Pseudomonas putida]
Temperature optimum: 45 °C (above, PigA) [Pseudomonas aeruginosa, Pseudomonas fluorescens, Pseudomonas mendocina, Pseudomonas syringae pv. tomato, Pseudomonas putida]
Cloning: gene bphO, BphO is genetically coupled to the phytochrome BphP, expression of GST-tagged BphO in Escherichia coli strain BL21(DE3) [Pseudomonas mendocina, Pseudomonas aeruginosa, Pseudomonas fluorescens]; gene bphO, BphO is genetically coupled to the phytochrome BphP, expression of N-terminally His6-tagged BphO in Escherichia coli strain BL21(DE3) [Pseudomonas syringae pv. tomato]; gene pigA, pigA genes are organized in gene clusters associated with iron utilization, expression of GST-tagged PigA in Escherichia coli strain BL21(DE3) [Pseudomonas aeruginosa, Pseudomonas fluorescens, Pseudomonas mendocina, Pseudomonas syringae pv. tomato]; genes pigA, two homologues, one of the two PigA homologues identified in Pseudomonas putida KT2440 is encoded in an iron-associated gene cluster, expression of GST-tagged PigA and BphO in Escherichia coli strain BL21(DE3) [Pseudomonas aeruginosa, Pseudomonas putida]
Purification: recombinant GST-tagged BphO from Escherichia coli strain BL21(DE3) by glutathione affinity chromatography [Pseudomonas mendocina, Pseudomonas aeruginosa, Pseudomonas fluorescens]; recombinant GST-tagged PigA from Escherichia coli strain BL21(DE3) by affinity chromatography [Pseudomonas syringae pv. tomato]; recombinant GST-tagged PigA from Escherichia coli strain BL21(DE3) by glutathione affinity chromatography [Pseudomonas aeruginosa, Pseudomonas fluorescens, Pseudomonas mendocina, Pseudomonas putida]; recombinant N-terminally His6-tagged BphO from Escherichia coli strain BL21(DE3) by affinity chromatography [Pseudomonas syringae pv. tomato]
Names used: BphO [Pseudomonas syringae pv. tomato, Pseudomonas mendocina, Pseudomonas aeruginosa, Pseudomonas fluorescens]; PigA [Pseudomonas aeruginosa, Pseudomonas fluorescens, Pseudomonas mendocina, Pseudomonas syringae pv. tomato, Pseudomonas putida]

Fujii, H.; Zhang, X.; Yoshida, T. Essential amino acid residues controlling the unique regioselectivity of heme oxygenase in Pseudomonas aeruginosa (2004), J. Am. Chem. Soc., 126, 4466-4467 .
Organisms: Pseudomonas aeruginosa
Natural substrates and products: protoheme + reduced acceptor + O2 -> biliverdin-IX-beta + CO + Fe2+ + acceptor + H2O; protoheme + reduced acceptor + O2 -> biliverdin-IX-delta + CO + Fe2+ + acceptor + H2O
Cofactors: heme
Variants: F189A (the heme degradation activity of the mutant is similar to that of the wild-type enzyme. The mutant produces only beta- and delta-biliverdins, but no alpha-biliverdin); F189G (the heme degradation activity of the mutant is similar to that of the wild-type enzyme. The mutant produces only beta- and delta-biliverdins, but no alpha-biliverdin); F189L (the heme degradation activity of the mutant is similar to that of the wild-type enzyme. The mutant produces only beta- and delta-biliverdins, but no alpha-biliverdin); F189T (the heme degradation activity of the mutant is similar to that of the wild-type enzyme. The mutant produces only beta- and delta-biliverdins, but no alpha-biliverdin); K132A (the heme degradation activity of the mutant is similar to that of the wild-type enzyme, but the mutant produces 12% of alpha-biliverdin in addition to the formation of normal beta- (26%) and delta- (62%) biliverdins); K34A (the heme degradation activity of the mutant is similar to that of the wild-type enzyme, but the mutant produces 11% of alpha-biliverdin in addition to the formation of normal beta- (34%) and delta- (55%) biliverdins); K34A/K132A (the heme degradation activity of the mutant is similar to that of the wild-type enzyme, but the mutant produces 18% of alpha-biliverdin in addition to the formation of normal beta- (27%) and delta- (56%) biliverdins); T189W (the heme degradation activity of the mutant is similar to that of the wild-type enzyme. The mutant produces only beta- and delta-biliverdins, but no alpha-biliverdin)
Cloning: expressed in Escherichia coli BL21(DE3) cells
Names used: PigA

Ratliff, M.; Zhu, W.; Deshmukh, R.; Wilks, A.; Stojiljkovic, I. Homologues of neisserial heme oxygenase in gram-negative bacteria degradation of heme by the product of the pigA gene of Pseudomonas aeruginosa (2001), J. Bacteriol., 183, 6394-6403 .
Organisms: Pseudomonas aeruginosa
Natural substrates and products: protoheme + reduced acceptor + O2 -> biliverdin-IX-beta + CO + Fe2+ + acceptor + H2O; protoheme + reduced acceptor + O2 -> biliverdin-IX-delta + CO + Fe2+ + acceptor + H2O
Cofactors: heme
Subunits: x * 25000, SDS-PAGE
Cloning: expressed in a Neisseria meningitidis HemO deletion mutant
Names used: heme-PigA heme oxygenase; heme-PigA(HO); PigA

Barker, K.; Barkovits, K.; Wilks, A. Metabolic flux of extracellular heme uptake in Pseudomonas aeruginosa is driven by the iron-regulated heme oxygenase (hemO) (2012), J. Biol. Chem., 287, 18342-18350 .
Organisms: Pseudomonas aeruginosa
Natural substrates and products: protoheme + reduced acceptor + O2 -> biliverdin-IX-beta + CO + Fe2+ + acceptor + H2O; protoheme + reduced acceptor + O2 -> biliverdin-IX-delta + CO + Fe2+ + acceptor + H2O
Function: metabolism (the catalytic action of the enzyme drives the metabolic flux of extracellular heme uptake)
Cloning: expressed in Escherichia coli BL21(DE3) cells
Names used: HemO

Mourino, S.; Giardina, B.; Reyes-Caballero, H.; Wilks, A. Metabolite-driven regulation of heme uptake by the biliverdin IXbeta/delta-selective heme oxygenase (HemO) of Pseudomonas aeruginosa (2016), J. Biol. Chem., 291, 20503-20515 .
Organisms: Pseudomonas aeruginosa
Natural substrates and products: protoheme + reduced acceptor + O2 -> biliverdin-IX-beta + CO + Fe2+ + acceptor + H2O; protoheme + reduced acceptor + O2 -> biliverdin-IX-delta + CO + Fe2+ + acceptor + H2O
Variants: H26A/K34A/K132A (inactive); N19K/K34A/F117Y/K132A (the mutant produces biliverdin-IX-alpha)
Subunits: x * 26000, SDS-PAGE
Cloning: expressed in Escherichia coli BL21(DE3) cells
Names used: biliverdin IXbeta/delta-selective heme oxygenase; HemO